Organism: Pan troglodytes (Chimpanzee)

Sub-pathway: alpha-D-mannose 1-phosphate from D-fructose 6-phosphate
Step 1 of 2: Mannose-6-phosphate isomerase, gene MPI, UniProt A5A6K3, EC 5.3.1.8
  D-mannose 6-phosphate = D-fructose 6-phosphate [RHEA:12356]
  Cofactors: Zn(2+)
  Location: Cytoplasm

Pathway: GDP-alpha-D-mannose biosynthesis (nucleotide-sugar biosynthesis) in Pan troglodytes (Chimpanzee).
